Pathway figure: Schematic representation of smoke-provoked MUC1 glycosylation in regulation of MUC1-C/p120ctn interaction and adherens junction (AJ) disruption
Paper: Pivotal Role of MUC1 Glycosylation by Cigarette Smoke in Modulating Disruption of Airway Adherens Junctions In Vitro. Lili Zhang, et al. J Pathol. ;234(1):60-73. PMC4138268, F8
Candidate Homo sapiens genes, from OCR of the figure and alias matching: GALNT6, EGFR, SRC

Caption: Schematic representation of smoke-provoked MUC1 glycosylation in regulation of MUC1-C/p120ctn interaction and adherens junction (AJ) disruption. MUC1 is localized on the apical plasma membrane (PM) of polarized HBE cells as a MUC1-N/MUC1-C heterodimer where it is spatially segregated from AJs and EGFR on the basolateral PM. Cigarette smoke (Smk) stimulates internalization of MUC1 and its intracellular trafficking to the Golgi, where MUC1 is initially O-glycosylated (O-Gly) by GALNT6 and further N- (N-Gly) and O-glycosylated by other enzymes. In response to smoke, fully glycosylated MUC1 is sent back to apical PM and subsequently translocated to basolateral PM, where MUC1-C, EGFR and galectin-3 form a signalosome through the bridging of their sugar moieties following smoke-induced shedding of MUC1-N. Src is also recruited to the MUC1-C/EGFR/galectin-3 complex by smoke where it binds the cytoplasmic tail of MUC1-C (MUC1-CT). Smoke destroys tight junctions (TJs) and gains access to basolateral EGFR through increased paracellular permeability. MUC1-C is then activated through tyrosine phosphorylation (Y-P) by smoke-induced EGFR/Src/Jnk signaling. Activation of MUC1-C promotes its interaction with p120ctn and β-ctn at AJs. MUC1-C/p120ctn interaction exposes ubiquitin ligation sites of E-cad and thereby results in proteasomal degradation of E-cad, a hallmark of EMT []. MUC1-C/β-ctn interaction facilitates β-ctn’s entry into nucleus and activates the Wnt signaling pathway leading to cell proliferation and migration []. Blocking smoke-induced MUC1 glycosylation through GALNT6 knock down prevents the loss of Ecad and restores AJ integrity. Thus, targeting the initiating O-glycosylation step of MUC1 may provide a novel therapeutic approach to prevent smoke-induced EMT and early lung carcinogenesis.
